Curated chemical-gene interactions, Comparative Toxicogenomics Database
Organism: Cavia

The compound results in increased expression of mRNA:
- NPY (PMID 8955796)

Compound: Reserpine (MeSH D012110)
